wdr18 (ZFIN:ZDB-GENE-040905-4)
Organism: Danio rerio
Type: Gene Ontology causal activity model

Annotated activities:
- wdr18 acts causally upstream of or within determination of left/right symmetry [PMID 21876750]
- wdr18 acts causally upstream of or within Kupffer's vesicle development [PMID 21876750]